Organism: Prosthecochloris aestuarii (strain DSM 271 / SK 413)

Sub-pathway: deamido-NAD(+) from nicotinate D-ribonucleotide
Step 1 of 1: Probable nicotinate-nucleotide adenylyltransferase, gene nadD (Paes_2239), UniProt B4S6D9, EC 2.7.7.18
  nicotinate beta-D-ribonucleotide + ATP + H(+) = deamido-NAD(+) + diphosphate [RHEA:22860]
  Function: Catalyzes the reversible adenylation of nicotinate mononucleotide (NaMN) to nicotinic acid adenine dinucleotide (NaAD).
  Evidence for the pathway: by sequence model

Sub-pathway: quinolinate from iminoaspartate
Step 1 of 1: Quinolinate synthase, gene nadA (Paes_0714), UniProt B4S6K6, EC 2.5.1.72
  iminosuccinate + dihydroxyacetone phosphate => quinolinate + phosphate + 2 H2O + H(+) [RHEA:25888]
  Cofactors: [4Fe-4S] cluster
  Location: Cytoplasm
  Evidence for the pathway: by sequence model

Pathway: NAD(+) biosynthesis (cofactor biosynthesis) in Prosthecochloris aestuarii (strain DSM 271 / SK 413).
